MNXR132397: thermolysin

Reaction: L-Leucyl-L-alanine (MNXM1371085) + Benzyloxycarbonyl-Ala-Gly-Gly (MNXM167177) = Benzyloxycarbonyl-Ala-Gly-Gly-Leu-Ala (MNXM167178) + H2O (WATER)
Not balanced or not checked.
Compounds:
- L-Leucyl-L-alanine (MNXM1371085; sabiorkM:24771), C9H18N2O3, charge 0, SMILES CC(C)CC(N)C(O)=NC(C)C(=O)O
- Benzyloxycarbonyl-Ala-Gly-Gly (MNXM167177; sabiorkM:29528)
- Benzyloxycarbonyl-Ala-Gly-Gly-Leu-Ala (MNXM167178; sabiorkM:29529)
- H2O (WATER; mnx:WATER), H2O, charge 0, SMILES [H]O[H]
EC numbers: 3.4.24.27 (thermolysin)

The same reaction in each source database:
- SABIO-RK 13855: H2O + Benzyloxycarbonyl-Ala-Gly-Gly-Leu-Ala = Leu-Ala + Benzyloxycarbonyl-Ala-Gly-Gly
